YDR444W (SGD:S000002852)
Organism: Saccharomyces cerevisiae S288C
Type: Gene Ontology causal activity model

Annotated activities:
- YDR444W has no recorded biological process [no data found: GO_REF:0000015]
- YDR444W has no recorded molecular function [no data found: GO_REF:0000015]
Other statements:
- YDR444W (located in cytoplasm) [high throughput direct assay: PMID 11914276]